TFB1M (Homo sapiens): relations recorded in Comparative Toxicogenomics Database
This database curates links between chemicals and genes. Its gene-to-gene pairs are inferred by rule, often only because both genes are linked to the same chemical, so the cited papers may not show a direct effect.

TFB1M is affected by (-)-epigallocatechin 3-gallate [PMID 22079256]; 2-methylcholine [PMID 21179406]; Arsenic [PMID 25304211]; CGP 52608 [PMID 28238834]; Copper [PMID 20971185]; FR900359 [PMID 37730182]; Resveratrol [PMID 23557933]; acrylamide [PMID 32763439]; aflatoxin B1 [PMID 27153756]; aristolochic acid A [PMID 33212167]; bisphenol A [PMID 31601247, 33376534]; butan-1-ol [PMID 29432896]; carbamazepine [PMID 25979313]; copper(II) sulfate [PMID 19549813]; dicrotophos [PMID 28302478]; doxorubicin [PMID 29803840]; ethanol [PMID 29432896]; formaldehyde [PMID 23649840]; isobutanol [PMID 29432896]; ivermectin [PMID 32959892]; lipopolysaccharide [PMID 31059760]; paracetamol [PMID 21420995, 25704631, 31059760]; potassium chromate [PMID 22079256]; quercetin [PMID 21632981]; quercitrin [PMID 25193878].
TFB1M is affected by ribonucleotide; sunitinib [PMID 31533062]; teriflunomide [PMID 29427785]; urethane [PMID 28818685]; valproic acid [PMID 29154799].
TFB1M is in a complex with RORA.